DSTNP1 (Homo sapiens): relations recorded in Comparative Toxicogenomics Database

DSTNP1 is affected by methylparaben [PMID 31745603].